Reaction: O2 + 3-Hexaprenyl-4-hydroxybenzoate <-> 3-Hexaprenyl-4,5-dihydroxybenzoate (SABIO-RK)
Pathways: Ubiquinone and other terpenoid-quinone biosynthesis
KEGG Reaction: R06865